alpha-D-Man-(1->3)-alpha-D-Man-(1->3)-beta-D-QuiNAc-PP-Und (cpd47337) in ModelSEED biochemistry

formula C75H123NO21P2, charge -2, mass 1436.738; SMILES CC(=O)N[C@H]1[C@@H](OP(=O)([O-])OP(=O)([O-])OC/C=C(/C)CC/C=C(/C)CC/C=C(/C)CC/C=C(/C)CC/C=C(/C)CC/C=C(/C)CC/C=C(/C)CC/C=C(/C)CC/C=C(\C)CC/C=C(\C)CCC=C(C)C)O[C@H](C)[C@@H](O)[C@@H]1O[C@H]1O[C@H](CO)[C@@H](O)[C@H](O[C@H]2O[C@H](CO)[C@@H](O)[C@H](O)[C@@H]2O)[C@@H]1O; InChIKey KNAKIEWBJYMYAP-JFDIABRGSA-L

Synonyms: alpha-D-mannosyl-(1->3)-alpha-D-mannosyl-(1->3)-N-acetyl-alpha-D-quinovosaminyl-diphospho-ditrans,octacis-undecaprenol

MetaCyc CPD2B4Q-7

Formed in:
- GDP-mannose + alpha-D-mannosyl-(1->3)-N-acetyl-beta-D-quinovosaminyl-diphospho-ditrans,octacis-undecaprenol <=> GDP + H+ + alpha-D-Man-(1->3)-alpha-D-Man-(1->3)-beta-D-QuiNAc-PP-Und (rxn59544)
Consumed in:
- GDP-N-formyl-alpha-D-perosamine + alpha-D-Man-(1->3)-alpha-D-Man-(1->3)-beta-D-QuiNAc-PP-Und <=> GDP + H+ + alpha-D-Rha4NFo-(1->3)-alpha-D-Man-(1->3)-alpha-D-Man-(1->3)-beta-D-QuiNAc-PP-Und (rxn60312)